A drug group

This drug group is Lumasiran.
KEGG drug group DG03131

Members
* D11925  Lumasiran (USAN/INN)
* D11926  Lumasiran sodium  <US>
